11-fluoro-7-(14,14,15,15-pentafluoro-6-methyl-10-thia-6-azapentadecyl)estra-1,3-5(10)-triene-3,17-diol
Rattus norvegicus, Comparative Toxicogenomics Database, MeSH C541120

11-fluoro-7-(14,14,15,15-pentafluoro-6-methyl-10-thia-6-azapentadecyl)estra-1,3-5(10)-triene-3,17-diol results in increased expression of mRNA:
- Ahr, Arnt2, Gsta2, Mt1a (PMID 22127542)

11-fluoro-7-(14,14,15,15-pentafluoro-6-methyl-10-thia-6-azapentadecyl)estra-1,3-5(10)-triene-3,17-diol results in decreased expression of protein:
- Ahr (PMID 22127542)

Interactions in context:
- 11-fluoro-7-(14,14,15,15-pentafluoro-6-methyl-10-thia-6-azapentadecyl)estra-1,3-5(10)-triene-3,17-diol affects the reaction [Cadmium Chloride affects the expression of AHR mRNA] (PMID 22127542)
- 11-fluoro-7-(14,14,15,15-pentafluoro-6-methyl-10-thia-6-azapentadecyl)estra-1,3-5(10)-triene-3,17-diol inhibits the reaction [Estradiol results in decreased expression of AHR mRNA] (PMID 22127542)
- 11-fluoro-7-(14,14,15,15-pentafluoro-6-methyl-10-thia-6-azapentadecyl)estra-1,3-5(10)-triene-3,17-diol inhibits the reaction [Estradiol results in decreased expression of ARNT mRNA] (PMID 22127542)
- 11-fluoro-7-(14,14,15,15-pentafluoro-6-methyl-10-thia-6-azapentadecyl)estra-1,3-5(10)-triene-3,17-diol inhibits the reaction [Estradiol results in decreased expression of ARNT2 mRNA] (PMID 22127542)
- 11-fluoro-7-(14,14,15,15-pentafluoro-6-methyl-10-thia-6-azapentadecyl)estra-1,3-5(10)-triene-3,17-diol inhibits the reaction [Cadmium Chloride results in increased expression of C3 mRNA] (PMID 22127542)
- 11-fluoro-7-(14,14,15,15-pentafluoro-6-methyl-10-thia-6-azapentadecyl)estra-1,3-5(10)-triene-3,17-diol inhibits the reaction [Estradiol results in increased expression of C3 mRNA] (PMID 22127542)
- 11-fluoro-7-(14,14,15,15-pentafluoro-6-methyl-10-thia-6-azapentadecyl)estra-1,3-5(10)-triene-3,17-diol inhibits the reaction [Cadmium Chloride results in decreased expression of CYP1A1 mRNA] (PMID 22127542, 23135549)
- 11-fluoro-7-(14,14,15,15-pentafluoro-6-methyl-10-thia-6-azapentadecyl)estra-1,3-5(10)-triene-3,17-diol inhibits the reaction [Estradiol results in decreased expression of CYP1A1 mRNA] (PMID 22127542)
- [Cadmium Chloride co-treated with 11-fluoro-7-(14,14,15,15-pentafluoro-6-methyl-10-thia-6-azapentadecyl)estra-1,3-5(10)-triene-3,17-diol] results in decreased expression of CYP1A1 mRNA (PMID 23135549)
- 11-fluoro-7-(14,14,15,15-pentafluoro-6-methyl-10-thia-6-azapentadecyl)estra-1,3-5(10)-triene-3,17-diol inhibits the reaction [Cadmium Chloride results in decreased expression of GSTA2 mRNA] (PMID 23135549)
- 11-fluoro-7-(14,14,15,15-pentafluoro-6-methyl-10-thia-6-azapentadecyl)estra-1,3-5(10)-triene-3,17-diol promotes the reaction [Estradiol results in increased expression of GSTA2 mRNA] (PMID 22127542)
- Cadmium Chloride inhibits the reaction [11-fluoro-7-(14,14,15,15-pentafluoro-6-methyl-10-thia-6-azapentadecyl)estra-1,3-5(10)-triene-3,17-diol results in increased expression of GSTA2 mRNA] (PMID 23135549)
- Estradiol promotes the reaction [11-fluoro-7-(14,14,15,15-pentafluoro-6-methyl-10-thia-6-azapentadecyl)estra-1,3-5(10)-triene-3,17-diol results in increased expression of GSTA2 mRNA] (PMID 22127542)
- [11-fluoro-7-(14,14,15,15-pentafluoro-6-methyl-10-thia-6-azapentadecyl)estra-1,3-5(10)-triene-3,17-diol co-treated with Cadmium Chloride] results in increased expression of MT1A mRNA (PMID 23135549)
- 11-fluoro-7-(14,14,15,15-pentafluoro-6-methyl-10-thia-6-azapentadecyl)estra-1,3-5(10)-triene-3,17-diol inhibits the reaction [Estradiol results in decreased expression of MT1A mRNA] (PMID 22127542)
- 11-fluoro-7-(14,14,15,15-pentafluoro-6-methyl-10-thia-6-azapentadecyl)estra-1,3-5(10)-triene-3,17-diol inhibits the reaction [Cadmium Chloride results in decreased expression of NQO1 mRNA] (PMID 23135549)
- 11-fluoro-7-(14,14,15,15-pentafluoro-6-methyl-10-thia-6-azapentadecyl)estra-1,3-5(10)-triene-3,17-diol inhibits the reaction [Cadmium Chloride results in increased expression of PGR protein] (PMID 22127542)
- 11-fluoro-7-(14,14,15,15-pentafluoro-6-methyl-10-thia-6-azapentadecyl)estra-1,3-5(10)-triene-3,17-diol inhibits the reaction [Estradiol results in increased expression of PGR protein] (PMID 22127542)
